Organism: Homo sapiens

Regulation collected from pathway and interaction resources:
1. PARP1 (Poly [ADP-ribose] polymerase 1) inhibits [this gene product] [HINT, Lit-BM-17, SPIKE; PMID 15247263, 15848144, 35271311, 14699148, 15911331, 17145710, 20875401]
2. CSNK2A1 (Casein kinase II subunit alpha) activates [this gene product] [HPRD, PhosphoPoint, PhosphoSite, SIGNOR, iPTMnet, phosphoELM; PMID 2998765, 23555599, 26248194, 28415827, 8060534, 18408216]
3. NONO (Non-POU domain-containing octamer-binding protein) activates [this gene product] [HINT, InnateDB, SIGNOR, SPIKE; PMID 15848144, 17481653, 35271311, 9756848, 10858305, 17145710]
4. PRKDC (DNA-dependent protein kinase catalytic subunit) inhibits [this gene product] [HINT, PhosphoSite, SIGNOR, SPIKE, Sparser; PMID 15848144, 28415827, 35271311, 17145710]
5. SFPQ (Splicing factor, proline- and glutamine-rich) activates [this gene product] [HINT, HPRD, MPPI, SIGNOR, SPIKE; PMID 15848144, 35271311, 9756848, 17145710]
6. ABL1 (Tyrosine-protein kinase ABL1) activates [this gene product] [IntAct, PhosphoSite, SIGNOR, SPIKE, iPTMnet, phosphoELM; PMID 15448168, 20841568]
7. ALK (ALK tyrosine kinase receptor) acts on [this gene product] [PhosphoPoint, SPIKE; PMID 17145710]
8. ATM (Serine-protein kinase ATM) acts on [this gene product] [SPIKE; PMID 20164059]
9. BRCA1 (Breast cancer type 1 susceptibility protein) inhibits [this gene product] [SIGNOR; PMID 28415827]
10. CASP3 (Caspase-3) activates [this gene product] [HPRD, Wang; PMID 9933635]
11. CASP6 (Caspase-6) activates [this gene product] [HPRD, Wang; PMID 9933635]
12. CDK1 (Cyclin-dependent kinase 1) activates [this gene product] [HPRD, PhosphoSite, SIGNOR, iPTMnet, phosphoELM; PMID 18408216]
13. PARP2 (Poly [ADP-ribose] polymerase 2) inhibits [this gene product] [SPIKE; PMID 20875401]
14. PRKCA (Protein kinase C alpha type) activates [this gene product] [HPRD, PhosphoSite, SIGNOR, iPTMnet; PMID 18408216]
15. Signalling regulators without a cited paper, each acts on [this gene product]: A0A173G4P4 [iPTMnet]
16. Signalling regulators without a cited paper, each inhibits [this gene product]: H1-5 [Wang]
17. AR (Androgen receptor) regulates transcription of [this gene product] [HTRIdb; PMID 20610535]
18. CEBPB (CCAAT/enhancer-binding protein beta) induces transcription of [this gene product] [ENCODE-proximal, ExTRI, RegNetwork, TRED, TRRUST, DoRothEA confidence A; PMID 8524227]
19. E2F1 (Transcription factor E2F1) induces transcription of [this gene product] [RegNetwork, TFactS, TRED, DoRothEA confidence A; PMID 7734951]
20. E2F4 (Transcription factor E2F4) induces transcription of [this gene product] [DoRothEA-A, HTRIdb, PAZAR, RegNetwork, TRED, DoRothEA confidence A; PMID 17531812]
21. FOXP3 (Forkhead box protein P3) regulates transcription of [this gene product] [HTRIdb; PMID 20554955]
22. MYC (Myc proto-oncogene protein) induces transcription of [this gene product] [DoRothEA-A, HTRI, HTRIdb, RegNetwork, TRED, DoRothEA confidence A; PMID 12695333]
23. Transcription factors without a cited paper, each regulates transcription of [this gene product]: POU2F1 [JASPAR, RegNetwork, TRED, DoRothEA confidence C]
24. hsa-miR-23a-3p targets the mRNA of [this gene product] [miRTarBase; PMID 23158364, 24103454]
25. hsa-miR-382-5p targets the mRNA of [this gene product] [miRTarBase; PMID 34002668]
26. Small molecules without a cited paper, each acts on [this gene product]: 30323, 31703, 60700, 60838, 6456014 [CancerDrugsDB]
27. Phosphorylation at Ser10 by CSNK2A1 [HPRD, PhosphoSite, SIGNOR, phosphoELM; PMID 18408216]; PRKDC [PhosphoSite, SIGNOR, Sparser; PMID 28415827]
28. Phosphorylation at Ser21 by PRKCA [HPRD, PhosphoSite, SIGNOR; PMID 18408216]
29. Phosphorylation at Ser112 by CDK1 [HPRD, PhosphoSite, SIGNOR, phosphoELM; PMID 18408216]
30. Phosphorylation at Tyr268 by ABL1 [KEA, PhosphoSite, SIGNOR, phosphoELM; PMID 15448168]
31. Phosphorylation at Ser394 by CDK1 [PhosphoSite, SIGNOR; PMID 18408216]
32. Phosphorylation at Ser506 by CSNK2A1 [PhosphoSite]
33. Binding partners, no direction known: BTBD1 [HINT, HPRD, Lit-BM-17; PMID 11818025, 21092135]; BTBD2 [HINT, HPRD, Lit-BM-17; PMID 11818025, 21092135]; CSNK2A1+CSNK2B [SPIKE; PMID 12841581]; DDX17 [HINT, SPIKE; PMID 15848144, 35271311, 17145710]; DDX21 [HINT, SPIKE; PMID 15848144, 35271311, 17145710]; DDX23 [HINT, SPIKE; PMID 15848144, 35271311, 17145710]; DHX9 [HINT, SPIKE; PMID 15848144, 35271311, 17145710]; EFTUD2 [HINT, SPIKE; PMID 15848144, 35271311, 17145710]; ELAVL1 [HINT, SPIKE; PMID 15848144, 35271311, 17145710]; HNRNPA1 [HINT, InnateDB, SPIKE; PMID 15848144, 17481653, 35271311, 17145710]; HNRNPA2B1 [HINT, SPIKE; PMID 15848144, 35271311, 17145710]; HNRNPA3 [HINT, SPIKE; PMID 15848144, 35271311, 17145710]; HNRNPK [HINT, SPIKE; PMID 15848144, 35271311, 17145710]; HNRNPL [HINT, SPIKE; PMID 15848144, 35271311, 17145710]; HNRNPU [HINT, SPIKE; PMID 15848144, 35271311, 17145710]; JUN [HINT, HPRD; PMID 15923621, 25609649]; MYC [HINT, IntAct, Lit-BM-17; PMID 20195357, 34591642, 17314511]; NCL [HINT, HPRD, MPPI, SPIKE; PMID 10967121, 15848144, 8567649, 9512561, 17145710]; NKX3-1 [HINT, IntAct; PMID 17234752, 23557481]; PRPF8 [HINT, SPIKE; PMID 15848144, 35271311, 17145710]; SNRNP200 [HINT, SPIKE; PMID 15848144, 35271311, 17145710]; SRSF1 [BioGRID, HINT, HPRD, InnateDB, Lit-BM-17, SPIKE; PMID 12270705, 9611241, 15848144, 17481653, 8639538, 20805487, 17145710]; SUMO1 [HINT, HPRD; PMID 11709553, 19596686, 12149243, 12439742]; TOP2A [HINT, SPIKE; PMID 15848144, 35271311, 17145710]; TOPORS [BioGRID, HINT, HPRD, Lit-BM-17; PMID 17976381, 10352183, 20805487]; TP53 [BioGRID, HPRD, Lit-BM-17, SPIKE; PMID 10468612, 11805286, 18697815, 8639538, 16713569]; UBE2I [HINT, HPRD, SPIKE; PMID 10759568, 23601649, 16713569]

Intercellular roles and location: intracellular, receptor
NetPath pathways: Androgen receptor (AR)

Target: TOP1
Identifier: P11387
Protein name: DNA topoisomerase 1